MNXR199267: ultra-long-chain-mono-unsaturated-acyl-[acyl-carrier protein]:NAD+ oxidoreductase

Reaction: NADH (MNXM10) + Ultra-long-chain mono-unsaturated trans-2-enoyl-[acyl-carrier protein] (MNXM1562567) + H(+) (MNXM1) = Ultra-long-chain mono-unsaturated acyl-[acyl-carrier protein] (MNXM1562564) + NAD(+) (MNXM8)
Mass and charge balanced.
Compounds:
- NADH (MNXM10; chebi:57945), C21H27N7O14P2, charge -2, SMILES NC(=O)C1=CN([C@@H]2O[C@H](COP(=O)([O-])OP(=O)([O-])OC[C@H]3O[C@@H](N4C=NC5=C4N=CN=C5N)[C@H](O)[C@@H]3O)[C@@H](O)[C@H]2O)C=CC1
- Ultra-long-chain mono-unsaturated trans-2-enoyl-[acyl-carrier protein] (MNXM1562567; keggC:C22868), C5H6OS*2, charge 0, SMILES [*]CC/C=C/C(=O)S[*]
- H(+) (MNXM1; mnx:PROTON), H, charge 1, SMILES [H+]
- Ultra-long-chain mono-unsaturated acyl-[acyl-carrier protein] (MNXM1562564; keggC:C22865), C5H8OS*2, charge 0, SMILES [*]CCCCC(=O)S[*]
- NAD(+) (MNXM8; chebi:57540), C21H26N7O14P2, charge -1, SMILES NC(=O)C1=CC=C[N+]([C@@H]2O[C@H](COP(=O)([O-])OP(=O)([O-])OC[C@H]3O[C@@H](N4C=NC5=C4N=CN=C5N)[C@H](O)[C@@H]3O)[C@@H](O)[C@H]2O)=C1
EC numbers: 1.3.1.118 (meromycolic acid enoyl-[acyl-carrier-protein] reductase)

The same reaction in each source database:
- KEGG R13269 (ultra-long-chain-mono-unsaturated-acyl-[acyl-carrier protein]:NAD+ oxidoreductase): Ultra-long-chain mono-unsaturated acyl-[acyl-carrier protein] + NAD+ <=> Ultra-long-chain mono-unsaturated trans-2-enoyl-[acyl-carrier protein] + NADH + H+
